Automatic matches of the figure's words to Homo sapiens gene names (unchecked): SMAD1, SMAD2, SMAD3

Caption: Figure 1. The transforming growth factor-β (TGFβ)/DPC4 pathway. TGFβ binds to its cell surface receptor, a serine threonine kinase, which then phosphorylates Smads 1 to 3. Once phosphorylated, Smad2 and Smad3 form heteromeric complexes with DPC4, which are translocated to the nucleus. There the complex binds the Smad-binding element (SBE) and acts as a transcription factor.
Paper: High-Throughput Drug Screening of the DPC4 Tumor-Suppressor Pathway in Human Pancreatic Cancer Cells. Taylor A. Sohn, et al. Ann Surg. 2001 May;233(5):696-703. PMC1421310, F1
Pathway figure: High-Throughput Drug Screening of the DPC4 Tumor-Suppressor Pathway in Human Pancreatic Cancer Cells
